MNXR103153: Pyrroloquinoline-quinone maintenance

Reaction: PQQ (Pyrroloquinoline-quinone) oxidized form (MNXM148457) = PQQ (pyrroloquinoline-quinone) reduced form (MNXM148458)
Not balanced or not checked.

The same reaction in each source database:
- BiGG PQQm (Pyrroloquinoline-quinone maintenance): PQQ (pyrroloquinoline-quinone) reduced form = H+ + PQQ (Pyrroloquinoline-quinone) oxidized form
- ModelSEED rxn35236 (Pyrroloquinoline-quinone maintenance; R_PQQm): PQQ (Pyrroloquinoline-quinone) oxidized form = PQQ (pyrroloquinoline-quinone) reduced form
